SynGO synapse annotation of Ywhah
Organism: Mus musculus
Type: Gene Ontology causal activity model
Rationale: From fig 1: "Recombinant 14-3-3η associates with phospho-RIM1α" From Results section: "The combined treatment of brain lysate with a cAMP analog, Sp-cAMP-S, and a phosphatase inhibitor, okadaic acid (treatments that have been shown to increase Ser413 phosphorylation in cerebellar synaptosomes5), produced a pronounced increase in RIM1α binding to GST-14-3-3η." "When granule cells were transfected with wild-type 14-3-3η or an empty vector, tetanic stimulation (4 Hz × 100 pulses) caused a marked potentiation that lasted for the duration of the recording (188% ± 11% and 207% ± 11% of baseline at t = 25 min, respectively; n = 7 per group), which was consistent with what has previously been reported for untreated cell pairs3,5. Transfections with DN-14-3-3η, however, produced a near total inhibition of LTP (111% ± 13% at t = 25 min; n = 8) while leaving post-tetanic potentiation (at t = 2.5 min) mostly intact (Fig. 3a)." Fig.3: "Presynaptic manipulations that interfere with RIM1α-14-3-3 interaction impair LTP in granule cell-Purkinje cell pairs" The experiments show that transfection of DN YWHAH in the presynapse only modulates SV release. This can only happen via competition with endogenous YWHAH in the presynaptic compartment (if specificity of the observed effects is assumed).. Experimental description: From Results section: "To confirm the 14-3-3/RIM1α interaction, we tested binding of mouse brain RIM1α to 14-3-3."
Gene products: Ywhah

Annotated activities:
1. activity of Ywhah [direct assay, immunodetection assay: PMID 15543142]
   occurs in: presynapse (part of glutamatergic synapse (part of cerebellum)) [PMID 15543142]